# 2-oxopropanal:D-fructose 1-phosphate glycerone-phosphotransferase
KEGG reaction R10050

## Equation
Methylglyoxal + D-Fructose 1-phosphate <=> D-Glyceraldehyde + 6-Deoxy-5-ketofructose 1-phosphate

## Compounds
Methylglyoxal (C00546, C3H4O2)
D-Glyceraldehyde (C00577, C3H6O3)
D-Fructose 1-phosphate (C01094, C6H13O9P)
6-Deoxy-5-ketofructose 1-phosphate (C16848, C6H11O8P)

## Substrate-product pairs
D-Glyceraldehyde / D-Fructose 1-phosphate (RC00439)
Methylglyoxal / 6-Deoxy-5-ketofructose 1-phosphate (RC02301)
D-Fructose 1-phosphate / 6-Deoxy-5-ketofructose 1-phosphate (RC03034)

## Pathways
Phenylalanine, tyrosine and tryptophan biosynthesis (map00400)
Metabolic pathways (map01100)

## Enzymes
6-deoxy-5-ketofructose 1-phosphate synthase (EC 2.2.1.11)

## Orthologs
fructose-bisphosphate aldolase / 6-deoxy-5-ketofructose 1-phosphate synthase (K16305)

## Cross-references
RHEA: 32262
